# KLEINE_CRY1-MUTANT/WT_GROWTH-LIGHT_UP

Organism: Arabidopsis thaliana
Source: PlantGSEA

Up-regulated at least 2-fold different in the cry1 mutant compared to wild type  in growth light conditions (100 µmol photons m-2 s-1) (Table S3 PubmedID:17478635)

Exposure to high irradiance results in dramatic changes in nuclear gene expression in plants. However, little is known about the mechanisms by which changes in irradiance are sensed and how the information is transduced to the nucleus to initiate the genetic response. To investigate whether the photoreceptors are involved in the response to high irradiance, we analyzed expression of EARLY LIGHT-INDUCIBLE PROTEIN1 (ELIP1), ELIP2, ASCORBatE PEROXIDASE2 (APX2), and LIGHT-HARVESTING CHLOROPHYLL A/B-BINDING PROTEIN2.4 (LHCB2.4) in the phytochrome A (phyA), phyB, cryptochrome1 (cry1), and cry2 photoreceptor mutants and long hypocotyl5 (hy5) and HY5 homolog (hyh) transcription factor mutants. Following exposure to high intensity white light for 3 h (1,000 ¦Ìmol quanta m¨C2 s¨C1) expression of ELIP1/2 and APX2 was strongly induced and LHCB2.4 expression repressed in wild type. The cry1 and hy5 mutants showed specific misregulation of ELIP1/2, and we show that the induction of ELIP1/2 expression is mediated via CRY1 in a blue light intensity-dependent manner. Furthermore, using the Affymetrix Arabidopsis (Arabidopsis thaliana) 24 K Gene-Chip, we showed that 77 of the high light-responsive genes are regulated via CRY1, and 26 of those genes were also HY5 dependent. As a consequence of the misregulation of these genes, the cry1 mutant displayed a high irradiance-sensitive phenotype with significant photoinactivation of photosystem II, indicated by reduced maximal fluorescence ratio. Thus, we describe a novel function of CRY1 in mediating plant responses to high irradiances that is essential to the induction of photoprotective mechanisms. This indicates that high irradiance can be sensed in a chloroplast-independent manner by a cytosolic/nucleic component

Genes (47):
ACD6, ADH1, ADS1, ARF4, AT1G04560, AT1G75280, AT2G41090, AT2G41480, AT3G15670, AT3G17520, AT3G54940, AT4G22490, AT4G33070, AT5G10760, AT5G12050, AT5G18040, AT5G44440, AT5G62200, AT5G62280, ATG8D, ATSDI1, BGL2, CRA1, CRU3, CRY1,
DHAR2, ETT, GLYI4, HB1, HB33, ICL, JAZ5, LURP1, MLS, NATA1, OFP16, OLEO2, PCC1, PGR5, PNP-A, PR5, PYD4, SGS3, SUS4, TBL26, TIP3;1, WAK1

Authors: Liming Lai and Xijin Ge
Collection: Literature
